Pathway figure: Ketone body utilization in mitochondria of extrahepatic organs
Paper: Role of β-hydroxybutyrate, its polymer poly-β-hydroxybutyrate and inorganic polyphosphate in mammalian health and disease. Elena N. Dedkova, et al. Front Physiol. 2014;5:260. PMC4102118, F2
Possible Homo sapiens genes, matched automatically to the figure's text: BEX3, OXCT1

Caption: Ketone body utilization in mitochondria of extrahepatic organs. When ketone bodies are delivered to the peripheral organs, β-OHB is oxidized back to acetoacetate by the mitochondrial BDH1. Then, acetoacetate gets converted to acetoacetyl-CoA by the mitochondrial enzyme succinyl-CoA:3-oxoacid-CoA transferase (SCOT). The succinyl-CoA:3-oxoacid-CoA transferase uses succinyl-CoA as the CoA donor, forming succinate and acetoacetyl-CoA. This reaction bypasses the succinyl-CoA synthetase step of the TCA cycle, although it does not alter the amount of carbon in the cycle. Next, mitochondrial thiolase cleaves the acetoacetyl-CoA into two molecules of acetyl-CoA, which can generate energy by entering the TCA cycle pathway.
